# sinR regulon

Organism: Bacillus subtilis 168
Source: CoryneRegNet 7

Targets (3):
- rok (BSU_14240), repressor of comK: experimental (DBTBS), PMID 11849533, 8083167, 8083168
- aprE (BSU_10300), serine alkaline protease (Ca(2+)-dependent subtilisin E): site ATTGTTCTCACGGAAGCACACGCAGGTCATTTGAACGAATTTTTTC, experimental (DBTBS), PMID 1898931, 9065689, 12950930
- epr (BSU_38400), extracellular serine protease: site CGGCCCACTCGTTCCCAAACACACTCGCCATGA, experimental (DBTBS), PMID 16923912

Regulator gene: BSU_24610, master regulator of biofilm formation
